MNXR193665: (2S)-2,3-dihydroxypropane-1-sulfonate sulfite-lyase

Reaction: (2S)-3-sulfopropanediol = hydroxyacetone + H(+) + sulfite
Mass and charge balanced.
Compounds:
- (2S)-3-sulfopropanediol (MNXM13761; chebi:176527), C3H7O5S, charge -1, SMILES O=S(=O)([O-])C[C@@H](O)CO
- hydroxyacetone (MNXM1744; chebi:27957), C3H6O2, charge 0, SMILES CC(=O)CO
- H(+) (MNXM1; mnx:PROTON), H, charge 1, SMILES [H+]
- sulfite (MNXM726339; chebi:17359), O3S, charge -2, SMILES O=S([O-])[O-]
EC numbers: 4.4.1.41 ((2S)-3-sulfopropanediol sulfolyase)

The same reaction in each source database:
- KEGG R12764 ((2S)-2,3-dihydroxypropane-1-sulfonate sulfite-lyase): (2S)-2,3-Dihydroxypropane-1-sulfonate <=> Hydroxyacetone + Sulfite
- MetaCyc RXN-22108: (2S)-2,3-dihydroxypropane-1-sulfonate => hydroxyacetone + sulfite + H+
- Rhea 68604: (2S)-3-sulfopropanediol = hydroxyacetone + sulfite + H(+)
